CLP1 (SGD:S000005776)
GO-CAM causal activity model. Organism: Saccharomyces cerevisiae S288C.

Annotated activities:
- CLP1 acts in mRNA 3'-end processing [PMID 11344258]
Other statements:
- CLP1 (contributes to RNA binding) [PMID 11344258]
- CLP1 (part of mRNA cleavage factor complex) [PMID 11344258]